One subsystem of iEK1008, a genome-scale metabolic model of Mycobacterium tuberculosis H37Rv: 1 reaction and 7 genes.

1. Epoxide hydrolysis
   An epoxide + H2O <=> Dihydroxyoctadecadienoate  (cytosol)
   Genes: ephC or mesT or ephB or ephF or ephA or ephE or ephG

Subsystem: Degradation/Utilization/Assimilation